Pathway figure: Canonical Wnt signaling pathway
Paper: Activation of the Wnt Pathway by Mycobacterium tuberculosis: A Wnt–Wnt Situation. Tomás Villaseñor, et al. Front Immunol. 2017;8:50. PMC5285348, F3
Candidate Homo sapiens genes, from OCR of the figure and alias matching: APC, CTNNB1, LEF1

Caption: The canonical Wnt signaling pathway. In the absence of Wnt ligands, β-catenin interacts with a degradation complex, which is formed by Axin, APC, GSK3, and CK1. In this complex, β-catenin is phosphorylated by GSK3 and by CK1 leading to ubiquitylation and subsequently degradation of β-catenin in the proteasome. When β-catenin is degraded, Groucho, which is a co-repressor protein, interacts with LEF1 and TCF. The Groucho/LEF1/TCF complex represses the transcription of target genes (left). Wnt ligands interact with the Frizzled receptor, a G protein-coupled receptor, and with the co-receptor LRP. GSK3 and CK1 induce the phosphorylation of LRP leading to the recruitment of axin and disheveled to the LRP/G protein-coupled receptor complex releasing β-catenin. Then, β-catenin is accumulated in the nucleus where it binds to LEF1 and TCF to induce the transcription of specific genes (right).
